Equation: (4R)-limonene + NADH + O2 + H(+) = limonene 1,2-epoxide + NAD(+) + H2O
Left side:
- (4R)-limonene: CHEBI:15382; formula C10H16, charge 0; SMILES C=C(C)[C@H]1CC=C(C)CC1
- NADH [NADH(2−)]: CHEBI:57945; formula C21H27N7O14P2, charge -2; SMILES NC(=O)C1=CN([C@@H]2O[C@H](COP(=O)([O-])OP(=O)([O-])OC[C@H]3O[C@@H](n4cnc5c(N)ncnc54)[C@H](O)[C@@H]3O)[C@@H](O)[C@H]2O)C=CC1
- O2 [dioxygen]: CHEBI:15379; formula O2, charge 0; SMILES O=O
- H(+) [hydron]: CHEBI:15378; formula H, charge 1; SMILES [H+]
Right side:
- limonene 1,2-epoxide: CHEBI:16431; formula C10H16O, charge 0; SMILES C=C(C)C1CCC2(C)OC2C1
- NAD(+) [NAD(1−)]: CHEBI:57540; formula C21H26N7O14P2, charge -1; SMILES NC(=O)c1ccc[n+]([C@@H]2O[C@H](COP(=O)([O-])OP(=O)([O-])OC[C@H]3O[C@@H](n4cnc5c(N)ncnc54)[C@H](O)[C@@H]3O)[C@@H](O)[C@H]2O)c1
- H2O [water]: CHEBI:15377; formula H2O, charge 0; SMILES O
Reaction SMILES (left to right): [H][C@]1(C(=C)C)CC=C(C)CC1.NC(=O)C1=CN([C@@H]2O[C@H](COP(=O)([O-])OP(=O)([O-])OC[C@H]3O[C@@H](N4C=NC5=C4N=CN=C5N)[C@H](O)[C@@H]3O)[C@@H](O)[C@H]2O)C=CC1.O=O.[H+]>>C=C(C)C1CCC2(C)OC2C1.NC(=O)C1=CC=C[N+]([C@@H]2O[C@H](COP(=O)([O-])OP(=O)([O-])OC[C@H]3O[C@@H](N4C=NC5=C4N=CN=C5N)[C@H](O)[C@@H]3O)[C@@H](O)[C@H]2O)=C1.[H]O[H]
Status: approved, chemically balanced.

Enzymes curated in Swiss-Prot (1 proteins, 1 organisms):
- Rhodococcus erythropolis (Arthrobacter picolinophilus): limB (Q9EUT9)

Literature: PMID:10224006

Enzyme classification: EC 1.14.13.107, limonene 1,2-monooxygenase
Gene Ontology function: GO:0052601 limonene 1,2-monooxygenase [NAD(P)H) activity
Cross-references: MetaCyc RXN-9407; KEGG R06398
Rhea entry RHEA:26093.
